EC 1.3.1.39: enoyl-[acyl-carrier-protein] reductase (NADPH, Re-specific) (BRENDA)
Reaction: an acyl-[acyl-carrier protein] + NADP+ = a trans-2,3-dehydroacyl-[acyl-carrier protein] + NADPH + H+
Class: Oxidoreductases > Acting on the CH-CH group of donors > With NAD+ or NADP+ as acceptor
Synonyms: acyl-ACP dehydrogenase, enoyl-ACP reductase, enoyl-ACP reductase III, enoyl-[acyl carrier protein] (reduced nicotinamide adenine dinucleotide phosphate) reductase, FabI, FabK, FabL, NADPH 2-enoyl Co A reductase, PG1416
KEGG pathways: Fatty acid biosynthesis; Fatty acid elongation
MetaCyc pathways: anteiso-branched-chain fatty acid biosynthesis; even iso-branched-chain fatty acid biosynthesis; fatty acid elongation -- saturated; octanoyl-[acyl-carrier protein] biosynthesis (mitochondria, yeast); odd iso-branched-chain fatty acid biosynthesis; palmitate biosynthesis II (type II fatty acid synthase); palmitate biosynthesis III; streptorubin B biosynthesis; tetradecanoate biosynthesis (mitochondria)
BRENDA pathways: palmitate biosynthesis

Dugan, R.E.; Slakey, L.L.; Porter, J.W. Stereospecificity of the transfer of hydrogen from reduced nicotinamide adenine dinucleotide phosphate to the acyl chain in the dehydrogenase-catalyzed reactions of fatty acid synthesis (1970), J. Biol. Chem., 245, 6312-6316.
Organisms: Pigeon, Rattus norvegicus
Protein: rat [Rattus norvegicus]
Natural substrates and products: part of fatty acid synthesis reducing double bonds of a great varity of acyl thioesters [Rattus norvegicus, Pigeon]
Substrates and products: crotonyl-N-acetyl-cysteamine + NADPH -> butyryl-N-acetyl-cysteamine + NADP+ [Rattus norvegicus, Pigeon]
Cofactors: NADPH [Rattus norvegicus, Pigeon]
Source tissue: liver [Rattus norvegicus, Pigeon]
Storage: -20°C, 10 mM DTT [Rattus norvegicus, Pigeon]

Leanz, G.F.; Hammes, G.G. Kinetic and nuclear magnetic resonance study of the interaction of NADP+ and NADPH with chicken liver fatty acid synthase (1986), Biochemistry, 25, 5617-5624.
Organisms: Gallus gallus
Protein: chicken
Natural substrates and products: part of fatty acid synthesis reducing double bonds of a great varity of acyl thioesters
Substrates and products: crotonyl-N-acetyl-cysteamine + NADPH -> butyryl-N-acetyl-cysteamine + NADP+
Cofactors: NADPH
Inhibitors (-): pyridoxal 5'-phosphate (4 mM at 30°C for 15 min on complete fatty acid synthase selectively and completely inactivates)
KM: NADP+ binds to enzyme in anti conformation both between nicotinamide-ribose and adenine-ribose
Source tissue: liver
pH stability: 7.2 (activity of entire fatty acid synthase declined no more than 15% in 24 h at pH 7.2 in phosphate puffer)

Seyama, Y.; Otsuka, H.; Kawaguchi, A.; Yamakawa, T. Fatty acid synthetase from the Harderian gland of guinea pig: biosynthesis of methyl-branched fatty acids (1981), J. Biochem., 90, 789-797.
Organisms: Cavia porcellus
Protein: guinea pig
Natural substrates and products: part of fatty acid synthesis reducing double bonds of a great varity of acyl thioesters
Cofactors: NADPH
Localisation: cytosol (prepared of particle-free supernatant)
Source tissue: harderian gland; liver (as there is no information concerning the stereochemistry of hydrogen transfer from NADPH to substrate an appointment to EC 1.3.1.10 or EC 1.3.1.39 is impossible for the enzyme of this source)

Kwon, Y.J.; Sohn, M.J.; Oh, T.; Cho, S.N.; Kim, C.J.; Kim, W.G. Panosialins, inhibitors of enoyl-ACP reductase from Streptomyces sp. AN1761 (2013), J. Microbiol. Biotechnol., 23, 184-188.
Organisms: Staphylococcus aureus
Protein: fabI (Q6GI75)
Inhibitors (-): panosialin A (acylbenzenediol sulfate metabolites from Streptomyces sp. AN1761, potently inhibits bacterial enoyl-ACP reductases of Staphylococcus aureus, Streptococcus pneumoniae, and Mycobacterium tuberculosis); panosialin B (acylbenzenediol sulfate metabolites from Streptomyces sp. AN1761, potently inhibits bacterial enoyl-ACP reductases of Staphylococcus aureus, Streptococcus pneumoniae, and Mycobacterium tuberculosis); panosialin wA (acylbenzenediol sulfate metabolites from Streptomyces sp. AN1761, potently inhibits bacterial enoyl-ACP reductases of Staphylococcus aureus, Streptococcus pneumoniae, and Mycobacterium tuberculosis); panosialin wB (acylbenzenediol sulfate metabolites from Streptomyces sp. AN1761, potently inhibits bacterial enoyl-ACP reductases of Staphylococcus aureus, Streptococcus pneumoniae, and Mycobacterium tuberculosis); triclosan
IC50: 0.00066 mM for triclosan (pH 6.5, temperature not specified in the publication); 0.003 mM for panosialin wA (pH 6.5, temperature not specified in the publication); 0.0043 mM for panosialin A (pH 6.5, temperature not specified in the publication); 0.0046 mM for panosialin wB (pH 6.5, temperature not specified in the publication); 0.0053 mM for panosialin B (pH 6.5, temperature not specified in the publication)
Names used: FabI

Kim, K.H.; Ha, B.H.; Kim, S.J.; Hong, S.K.; Hwang, K.Y.; Kim, E.E. Crystal structures of enoyl-ACP reductases I (FabI) and III (FabL) from B. subtilis (2011), J. Mol. Biol., 406, 403-415.
Organisms: Bacillus subtilis, Bacillus subtilis 168
Protein: fabL (P71079) (isoform FabL) [Bacillus subtilis, Bacillus subtilis 168]
Crystal structure: native enzyme and in complex with NADPH and inhibitor triclosan, to 2.8 A and 1.8 A resolution, respectively [Bacillus subtilis]
Names used: enoyl-ACP reductase III [Bacillus subtilis]; FabL [Bacillus subtilis]

Hevener, K.E.; Mehboob, S.; Boci, T.; Truong, K.; Santarsiero, B.D.; Johnson, M.E. Expression, purification and characterization of enoyl-ACP reductase II, FabK, from Porphyromonas gingivalis (2012), Protein Expr. Purif., 85, 100-108.
Organisms: Porphyromonas gingivalis, Porphyromonas gingivalis W83
Protein: fabK (Q7MAW0) [Porphyromonas gingivalis, Porphyromonas gingivalis W83]
Substrates and products: crotonyl-CoA + NADPH + H+ -> butyryl-CoA + NADP+ [Porphyromonas gingivalis, Porphyromonas gingivalis W83]
Cofactors: NADPH [Porphyromonas gingivalis]
KM: 0.017 mM for NADPH (pH 7.5, 25°C) [Porphyromonas gingivalis]; 0.0478 mM for crotonyl-CoA (pH 7.5, 25°C) [Porphyromonas gingivalis]
Subunits: x * 33090, calculated [Porphyromonas gingivalis]
Molecular weight: 33090 Da (x * 33090, calculated) [Porphyromonas gingivalis]
Storage: -20°C, 5 mg/ml concentration, 30% glycerol stock, stable for at least 1 month [Porphyromonas gingivalis]
Cloning: expression in Escherichia coli [Porphyromonas gingivalis]
Application: analysis (sensitive assay method measuring the fluorescence decrease of NADPH as it is converted to NADP+ during the reaction, optimized for high-throughput screening) [Porphyromonas gingivalis]
Names used: FabK [Porphyromonas gingivalis]; PG1416 (locus name) [Porphyromonas gingivalis]

Priyadarshi, A.; Kim, E.; Hwang, K. Structural insights into Staphylococcus aureus enoyl-ACP reductase (FabI), in complex with NADP end triclosan (2010), Proteins Struct. Funct. Bioinform., 78, 480-486.
Organisms: Staphylococcus aureus
Protein: fabI (Q6GI75)
Cofactors: NADPH
Inhibitors (-): triclosan (affinity varies with pH-value)
Crystal structure: apo-enzyme and complex with NADPH and inhibitor triclosan. Enzyme is a tetramer. In the apo-form of the SaFabI structure, residues Ile193 to Leu196 form part of a flexible loop adjacent to the active site. In the open conformation, the loop is on the surface of the protein, and does not form any secondary structure or contribute to inhibitor or cofactor binding. The substrate-binding loop of the holo-enzyme containing Ser197, Val201 and Phe204 has a closed conformation
Names used: FabI